Aconitate hydratase 1 (acnA, b1276, UniProt P25516); also called Aconitase 1, Citrate hydro-lyase 1

Organism: Escherichia coli K-12 MG1655
EC: 4.2.1.3
General function: Involved in metabolic process
Specific function: May have an iron-responsive regulatory function

Pathways
Citrate cycle (TCA cycle) (ec00020); Glyoxylate and dicarboxylate metabolism (ec00630); Metabolic pathways (eco01100); Microbial metabolism in diverse environments (ec01120); Reductive carboxylate cycle (CO2 fixation) (ec00720)

Reactions
Citric acid <=> Isocitric acid (R01324; PMID 22102590)
Citric acid => Isocitric acid (PMID 22102590)
cis-Aconitic acid + Water <=> Isocitric acid (R01900; PMID 21988831)
Citric acid <=> cis-Aconitic acid + Water (R01325; PMID 21988831)

Metabolites
cis-Aconitic acid; Citric acid; D-threo-Isocitric acid; Isocitric acid; Water

Gene Ontology
Function: 4 iron, 4 sulfur cluster binding; binding; iron-sulfur cluster binding; metal cluster binding
Process: metabolic process

References
PMID 9097039, PMID 9278503, PMID 16738553, PMID 10585860, PMID 1541275, PMID 1838390